Relations of Homo sapiens TTC39A in Comparative Toxicogenomics Database, through Pathway Commons
Pathway Commons computed the links between genes from records about chemicals. Many just mean that two genes share a chemical or a treatment in the cited papers.

TTC39A has its expression controlled by EGF [PMID 24758408]; NOG [PMID 27188386]; PPARA [PMID 19710929]; TGFB1 [PMID 30165855].
TTC39A is affected by 17beta-estradiol [PMID 24758408, 30165855]; Aflatoxin B2 alpha [PMID 30157460]; BKM120 [PMID 36139627]; aflatoxin B1 [PMID 22100608, 30157460]; all-trans-retinoic acid [PMID 23724009]; aristolochic acid A [PMID 33212167]; benzo[a]pyrene [PMID 27901495, 30157460, 32234424]; bortezomib [PMID 20977926]; butanal [PMID 26079696]; calcitriol [PMID 21592394, 26485663]; cyclosporin A [PMID 25562108]; dorsomorphin [PMID 27188386]; doxorubicin [PMID 29803840]; entinostat [PMID 26272509, 27188386]; nickel atom [PMID 25583101]; pirinixic acid [PMID 19710929]; silicon dioxide [PMID 25895662]; sodium arsenite [PMID 29301061]; sotorasib [PMID 36139627]; sunitinib [PMID 31533062]; testosterone [PMID 21592394]; trametinib [PMID 36139627]; triclosan [PMID 30510588]; valproic acid [PMID 25979313, 29154799].